Tricin (cpd07082) in ModelSEED biochemistry

formula C17H13O7, charge -1, mass 330.0; SMILES COc1cc(-c2cc(=O)c3c(O)cc([O-])cc3o2)cc(OC)c1O; InChIKey HRGUSFBJBOKSML-UHFFFAOYSA-M

Synonyms: 3',5'-O-dimethyltricetin; 3',5'-O-Dimethyltricetin; 3',5'-di-O-methyltricetin; 5-hydroxy-2-(4-hydroxy-3,5-dimethoxyphenyl)-4-oxo-4H-chromen-7-olate; Tricetin 3',5'-di-methyl ether

KEGG C10193; MetaCyc CPD-12572; ChEBI 60016

Formed in:
- 2 S-Adenosyl-L-methionine + Tricetin <=> 2 S-Adenosyl-homocysteine + 2 H+ + Tricin (rxn16453, EC 2.1.1.175)
- S-Adenosyl-L-methionine + 3'-O-Methyltricetin <=> S-Adenosyl-homocysteine + H+ + Tricin (rxn16455, EC 2.1.1.-, 2.1.1.169)
Consumed in:
- S-Adenosyl-L-methionine + Tricin <=> S-Adenosyl-homocysteine + H+ + 3',4',5'-O-Trimethyltricetin (rxn16522, EC 2.1.1.169)